Pathway figure: HN inhibits OS and ER stress in RPE by direct and indirect mechanisms
Paper: Protective Mechanisms of the Mitochondrial-Derived Peptide Humanin in Oxidative and Endoplasmic Reticulum Stress in RPE Cells. Leonid Minasyan, et al. Oxid Med Cell Longev. 2017;2017:1675230. PMC5549471, Figure 2
Text mining of the figure suggests these Homo sapiens genes: ATF4, STAT3, EIF2A

Caption: HN inhibits OS and ER stress in RPE by direct and indirect mechanisms. ER and mitochondria are linked through MAMs (mitochondria-associated membranes) which perform a variety of functions; some of which are listed in the figure. ER stress leads to CHOP induction via multiple signaling mechanisms. ER stress also activates procaspase 4 to active caspase 4 which in turn upregulates active caspase 3 leading to increased apoptosis. Exogenous HN's action on the suppression of ER stress-induced apoptosis via inhibition of caspase 4, CHOP, and caspase 3 are also shown in the figure. Exogenous HN is taken up by RPE and gains entry into mitochondria when cotreated with oxidant stressor. HN downregulates cellular OS and decreases mitochondrial ROS and augments mitochondrial GSH. The receptor-mediated pathway of HN preventing oxidant-induced apoptosis via activation of phosphorylated STAT3 is also shown.
